Compound: dTDP-3-amino-2,3,6-trideoxy-C-methyl-D-erythro-hexopyranos-4-ulose
KEGG compound C12319

Properties
Formula: C17H27N3O13P2
Exact mass: 543.1019
Mol weight: 543.36

Reactions
dTDP-3-amino-2,3,6-trideoxy-4-keto-D-glucose + S-Adenosyl-L-methionine <=> dTDP-3-amino-2,3,6-trideoxy-C-methyl-D-erythro-hexopyranos-4-ulose + S-Adenosyl-L-homocysteine (R06627)
dTDP-3-amino-2,3,6-trideoxy-C-methyl-D-erythro-hexopyranos-4-ulose <=> dTDP-L-4-oxovancosamine (R06628, EC 5.1.3.-)

Pathways
Biosynthesis of vancomycin group antibiotics (map01055)
Metabolic pathways (map01100)
Biosynthesis of secondary metabolites (map01110)
Biosynthesis of nucleotide sugars (map01250)

Cross-references
PubChem: 582709
ChEBI: 32331
PDB-CCD: JHZ[PDBj]
J-GLOBAL: J2.781.730K
